Mechanism of endoplasmic reticulum stress regulated by mitochondria in PCOS
Mitochondria and polycystic ovary syndrome: The role of ferroptosis, inflammasomes, and endoplasmic reticulum stress. Xinyi Zhang, et al. Int J Biol Sci. 2026;22(9). PMC13182538, F4

The mechanism of endoplasmic reticulum stress regulated by mitochondria in PCOS. ER stress is primarily induced by UPR regulation via the IRE1, PERK, and ATF6 pathways. ER stress in PCOS can be regulated by the mitochondria via mitochondrial ROS regulated by IL-18BP; Complex I and Complex III; and by mitochondrial UPR regulated by HSP60, HSP10, CLPP, and HSP40. In addition, the ER and mitochondria have a tightly connected structure called MAMs, which can regulate the exchange of ROS and Ca2+ and can be regulated by the mitochondrial fusion protein MFN2 and Ca2+ release channel protein IP3R. This figure was created by Biorender (https://biorender.com/)

Possible Homo sapiens genes, matched automatically to the figure's text: ATF6, MFN2, VDAC1, TXNIP
